octapeptin C4 biosynthetic gene cluster from Bacillus circulans (MIBiG BGC0001715)

Organism: Bacillus circulans (NCBI taxon 1397)
Biosynthetic class: NRPS, Type I
Locus: LN999013.1
Annotation: completeness unknown, quality questionable.

Compounds
octapeptin C4

Genes, in cluster order
fabG (CUX79054.1; 255 aa, + strand): 3-oxoacyl-[acyl-carrier-protein] reductase FabG. predicted role: biosynthetic, additional; domain order PKS_KR; EC 1.1.1.100
CUX79055.1 (707 aa, + strand): Heparinase II/III-like protein
CUX79056.1 (769 aa, + strand): Heparinase II/III-like protein
ectB (CUX79057.1; 428 aa, + strand): Diaminobutyrate--2-oxoglutarate transaminase. predicted role: biosynthetic, additional; domain order Aminotran_3; EC 2.6.1.76
CUX79058.1 (525 aa, + strand): PGAP1-like protein
sfp (CUX79059.1; 236 aa, + strand): 4'-phosphopantetheinyl transferase sfp. predicted role: biosynthetic, additional; domain order ACPS; EC 2.7.8.-
octA (CUX79060.1; 4089 aa, + strand): Octapeptin synthase subunit A. predicted role: biosynthetic; domain order Condensation_Starter - AMP-binding - PCP - Epimerization - TIGR01720 - Condensation_DCL - AMP-binding - PCP - Condensation_LCL - AMP-binding - PCP - Condensation_LCL
octB (CUX79061.1; 4896 aa, + strand): Octapeptin synthase subunit B. predicted role: biosynthetic; domain order AMP-binding - PCP - Epimerization - TIGR01720 - Condensation_DCL - AMP-binding - PCP - Condensation_LCL - AMP-binding - PCP - Condensation_LCL - AMP-binding - PCP - Condensation_LCL
octC (CUX79062.1; 1083 aa, + strand): Octapeptin synthase subunit C. predicted role: biosynthetic; domain order AMP-binding - PCP - Thioesterase
CUX79063.1 (608 aa, + strand): Putative multidrug export ATP-binding/permease protein. predicted role: transport; EC 3.6.3.-
CUX79064.1 (577 aa, + strand): putative ABC transporter ATP-binding protein. predicted role: transport
CUX79065.1 (351 aa, - strand): alkanesulfonate transporter substrate-binding subunit
cmpB (CUX79066.1; 240 aa, - strand): Bicarbonate transport system permease protein CmpB. predicted role: transport
cmpC (CUX79067.1; 279 aa, - strand): Bicarbonate transport ATP-binding protein CmpC. predicted role: transport; EC 3.6.3.-
CUX79068.1 (307 aa, + strand): hypothetical protein
degU (CUX79069.1; 230 aa, - strand): Protease production enhancer protein. predicted role: regulatory
narX (CUX79070.1; 376 aa, - strand): Nitrate/nitrite sensor protein NarX. predicted role: regulatory; EC 2.7.13.3

Assembly line
Modules named Unk have no recorded position, so they may be out of order or listed twice.
Module Unk01 on octA (NRPS type1): adenylation selecting 2,4-diaminobutyric acid [Sequence-based prediction; Mass spectrometry; Structure-based inference]
Module Unk02 on octA (NRPS type1): adenylation selecting 2,4-diaminobutyric acid [Sequence-based prediction; Mass spectrometry; Structure-based inference]
Module Unk03 on octA (NRPS type1): adenylation selecting 2,4-diaminobutyric acid [Sequence-based prediction; Mass spectrometry; Structure-based inference]
Module Unk04 on octB (NRPS type1): adenylation selecting leucine, phenylalanine [Sequence-based prediction; Mass spectrometry; Structure-based inference]
Module Unk05 on octB (NRPS type1): adenylation selecting leucine [Sequence-based prediction; Mass spectrometry; Structure-based inference]
Module Unk06 on octB (NRPS type1): adenylation selecting 2,4-diaminobutyric acid [Sequence-based prediction; Mass spectrometry; Structure-based inference]
Module Unk07 on octB (NRPS type1): adenylation selecting 2,4-diaminobutyric acid [Sequence-based prediction; Mass spectrometry; Structure-based inference]
Module Unk08 on octC (NRPS type1): adenylation selecting leucine [Sequence-based prediction; Mass spectrometry; Structure-based inference]

References: PMID 29396290